Reep3: innate immunity interactions
Curated in InnateDB. Organism: Mus musculus.

- Reep3 interacts with Tal1 (physical association; Reep3 dna). chromatin immunoprecipitation assay, hematopoietic progenitor cell, hematopoietic cell line, PMID 19346495